Organism: Homo sapiens
Source: DisGeNet, disease

Members (2):
PTPN22, TREX1

Category: EXCESS LYMPHOCYTE LOW MOLECULAR WEIGHT DNA